Klra17 (MGI:MGI:2180674)
Organism: Mus musculus
Type: Gene Ontology causal activity model

Annotated activities:
- Klra17 has MHC class I protein binding [direct assay: PMID 17240452]